microRNA: hsa-miR-4531
Species: Homo sapiens
Database: miRTarBase
Content: experimentally tested microRNA to target interactions; genes are those of the organism named

Weak evidence from HITS-CLIP, PMID 19536157 (11):
- BHLHA15 (basic helix-loop-helix family member a15)
- C10orf105 (chromosome 10 open reading frame 105)
- DPY19L4 (dpy-19 like 4)
- HEATR5A (HEAT repeat containing 5A)
- HLA-DRB5 (major histocompatibility complex, class II, DR beta 5)
- KIAA1958 (KIAA1958)
- PGM2L1 (phosphoglucomutase 2 like 1)
- PRKCH (protein kinase C eta)
- RBM8A (RNA binding motif protein 8A)
- SIPA1L1 (signal induced proliferation associated 1 like 1)
- TUBD1 (tubulin delta 1)

Weak evidence from HITS-CLIP, PMID 21572407 (1):
- YWHAB (tyrosine 3-monooxygenase/tryptophan 5-monooxygenase activation protein beta)

Weak evidence from HITS-CLIP, PMID 23313552 (7):
ARID5B, ATP5MC1, EMP2, HS2ST1, ORAI2, PNPO, STEEP1

Weak evidence from HITS-CLIP, PMID 23824327 (17):
- ABCC6 (ATP binding cassette subfamily C member 6)
- BACH2 (BACH transcriptional regulator 2)
- CCS (copper chaperone for superoxide dismutase)
- CHEK1 (checkpoint kinase 1)
- DDX19A (DEAD-box helicase 19A)
- EEIG2 (EEIG family member 2)
- GATAD1 (GATA zinc finger domain containing 1)
- GRK3 (G protein-coupled receptor kinase 3)
- H2AC12 (H2A clustered histone 12)
- PAX5 (paired box 5)
- POU3F1 (POU class 3 homeobox 1)
- PTCD2 (pentatricopeptide repeat domain 2)
- SLF1 (SMC5/6 complex localization factor 1)
- SNRPD1 (small nuclear ribonucleoprotein D1 polypeptide)
- TMEM170A (transmembrane protein 170A)
- UMPS (uridine monophosphate synthetase)
- ZNF550 (zinc finger protein 550)

Weak evidence from HITS-CLIP, PMID 27418678 (10):
CNDP1, MAP2, MYO10, NEUROD1, NSL1, PVR, RND2, TEX22, TRABD2A, YAE1

Weak evidence from PAR-CLIP, PMID 20371350 (13):
- SCOC (short coiled-coil protein)
- HNRNPC (heterogeneous nuclear ribonucleoprotein C)
- TAF7 (TATA-box binding protein associated factor 7)
- KPNA6 (karyopherin subunit alpha 6)
- SOX4 (SRY-box transcription factor 4)
- IGFBP5 (insulin like growth factor binding protein 5)
- LRRC58 (leucine rich repeat containing 58)
- TNFRSF21 (TNF receptor superfamily member 21)
- RAC3 (Rac family small GTPase 3)
- SERTAD2 (SERTA domain containing 2)
- SET (SET nuclear proto-oncogene)
- DCUN1D3 (defective in cullin neddylation 1 domain containing 3)
- BLTP3A (bridge-like lipid transfer protein family member 3A)

Weak evidence from PAR-CLIP, PMID 21572407 (6):
PLPP3, HOXA3, UBXN2A, MAF, UBE2G1, MRPL34

Weak evidence from PAR-CLIP, PMID 22012620 (6):
- ZMYM1 (zinc finger MYM-type containing 1)
- MDM2 (MDM2 proto-oncogene)
- TRIM56 (tripartite motif containing 56)
- SULT1B1 (sulfotransferase family 1B member 1)
- MTMR1 (myotubularin related protein 1)
- GFPT2 (glutamine--fructose-6-phosphate transaminase 2)

Weak evidence from PAR-CLIP, PMID 22100165 (9):
- CCDC80 (coiled-coil domain containing 80)
- ELP6 (elongator acetyltransferase complex subunit 6)
- GOLGA8H (golgin A8 family member H)
- GOLGA8J (golgin A8 family member J)
- GOLGA8M (golgin A8 family member M)
- HAL (histidine ammonia-lyase)
- OAS2 (2'-5'-oligoadenylate synthetase 2)
- SMYD2 (SET and MYND domain containing 2)
- TNFAIP1 (TNF alpha induced protein 1)

Weak evidence from PAR-CLIP, PMID 22291592 (1):
ELOVL6

Weak evidence from PAR-CLIP, PMID 23446348 (9):
- SHISA9 (shisa family member 9)
- RAB32 (RAB32, member RAS oncogene family)
- PIM1 (Pim-1 proto-oncogene, serine/threonine kinase)
- HNRNPU (heterogeneous nuclear ribonucleoprotein U)
- ZNF12 (zinc finger protein 12)
- FAM241A (family with sequence similarity 241 member A)
- CCNT1 (cyclin T1)
- REST (RE1 silencing transcription factor)
- ITPRIPL1 (ITPRIP like 1)

Weak evidence from PAR-CLIP, PMID 23592263 (26):
AHCYL2, ALKBH5, CABLES1, CDKN1A, DNAJC10, FXR2, GDF5-AS1, GMFB, GPIHBP1, GPR137C, HRK, LRIG2, LRPPRC, M6PR, MAPK13, MTDH, MTHFSD, NUFIP2, PDE4DIP, POTED, SLC25A36, SLC7A5, SOD2, TP53, USP36,
YARS1

Weak evidence from PAR-CLIP, PMID 24398324 (1):
- SLC2A1 (solute carrier family 2 member 1)

Weak evidence from PAR-CLIP, PMID 26701625 (12):
- NFIC (nuclear factor I C)
- ONECUT3 (one cut homeobox 3)
- RBM23 (RNA binding motif protein 23)
- GPR183 (G protein-coupled receptor 183)
- ANKRD52 (ankyrin repeat domain 52)
- IFNLR1 (interferon lambda receptor 1)
- APLP2 (amyloid beta precursor like protein 2)
- ALDH9A1 (aldehyde dehydrogenase 9 family member A1)
- PHC2 (polyhomeotic homolog 2)
- SETDB1 (SET domain bifurcated histone lysine methyltransferase 1)
- CGN (cingulin)
- ITM2C (integral membrane protein 2C)

Weak evidence from PAR-CLIP, PMID 27292025 (12):
AIG1, DUSP9, FAM184B, FUS, GATA6, GRK4, KDELR1, LZIC, NUDCD2, OCLN, P2RY10, ZFAND5
